Cryptophycin 1 biosynthetic gene cluster (DoBISCUIT)

Organism: Nostoc sp. ATCC 53789; strain ATCC 53789

Genes, in cluster order
- crpA (Crypto_00010, EF159954 9964-18789, +): polyketide synthase. 1.1 PKS
- crpB (Crypto_00020, EF159954 18814-29223, +): polyketide synthase. 1.1 PKS
  note: polyketide synthase; KS-AT-KR-ACP-KS-AT-DH-KR-ACP
  modules and substrates: 2 malonyl-CoA; 3 malonyl-CoA
  domain order (lower case is inactive): KS - AT - KR - ACP - KS - AT - DH - KR - ACP
  PMID 17240975: Biosynthetic characterization and chemoenzymatic assembly of the cryptophycins. Potent anticancer agents from cyanobionts. (ACS Chem Biol. , 2006) PMID 17240971: Cryptophycin anticancer drugs revisited. (ACS Chem Biol. , 2006) Curator's comment: [PMID: 17240975](2006) comment in: [PMID: 17240971](2006) cryptophycin生合成遺伝子を同定した論文。 Supplementary Table 1. CrpB: type I PKS cryptophycin1のaglycon形成には2つのPKSと2つのNRPSが関与。 PKS(crpA-B)はunitA部分(sigma-hydroxy-phenyloctenoic acid)の形成を担う。 crpBはmodular type I PKSのmodule 2-3をコードする。
- crpC (Crypto_00030, EF159954 29220-35051, +): non-ribosomal peptide synthetase. 1.2 NRPS
  note: non-ribosomal peptide synthetase; C-A-OM-PCP-E
  modules and substrates: 4 L-tyrosine
  domain order (lower case is inactive): C - A - OM - PCP - E
  PMID 17240975: Biosynthetic characterization and chemoenzymatic assembly of the cryptophycins. Potent anticancer agents from cyanobionts. (ACS Chem Biol. , 2006) PMID 17240971: Cryptophycin anticancer drugs revisited. (ACS Chem Biol. , 2006) Curator's comment: [PMID: 17240975](2006) comment in: [PMID: 17240971](2006) cryptophycin生合成遺伝子を同定した論文。 Supplementary Table 1. CrpC: NRPS cryptophycin1のaglycon形成には2つのPKSと2つのNRPSが関与。 NRPS(crpC-D)は、unitB(3-chloro-O-methyl-D-tyrosine)、unitC(methyl-beta-alanine)、unitD(branch chain alpha-hydroxy acids)の形成を担う。 取り込み実験から、unit BはL-tyrosineに由来し、Crp NRPSはO-methyl-D- and -L-tyrosine(すなわちL-3-([4-O-CH3]-phenyl)-alanine)の取り込みを触媒することが示された。 crpCはNRPSであるmodule 4をコードする。 domain構成は、C-A-OM-PCP-E OM=proposed O-metyltransferase domain E=epimerase(L-tyrosine→D-tyrosineへの変換を触媒すると予測される)
- crpD (Crypto_00040, EF159954 35090-45121, +): non-ribosomal peptide synthetase. 1.2 NRPS
  note: non-ribosomal peptide synthetase; C-A-PCP-C-A-KR-PCP-TE
  modules and substrates: 5 alpha-methyl-beta-alanine; 6 2-keto-isocaproic acid
  domain order (lower case is inactive): C - A - PCP - C - A - KR - PCP - TE
  PMID 17240975: Biosynthetic characterization and chemoenzymatic assembly of the cryptophycins. Potent anticancer agents from cyanobionts. (ACS Chem Biol. , 2006) PMID 17240971: Cryptophycin anticancer drugs revisited. (ACS Chem Biol. , 2006) PMID 21823639: Chemoenzymatic synthesis of cryptophycin anticancer agents by an ester bond-forming non-ribosomal peptide synthetase module. (J Am Chem Soc. , 2011) Curator's comment: [PMID: 17240975](2006) comment in: [PMID: 17240971](2006) cryptophycin生合成遺伝子を同定した論文。 Supplementary Table 1. CrpD: NRPS/PKS cryptophycin1のaglycon形成には2つのPKSと2つのNRPSが関与。 NRPS(crpC-D)は、unitB(3-chloro-O-methyl-D-tyrosine)、unitC(methyl-beta-alanine)、unitD(branch chain alpha-hydroxy acids)の部分の形成を担う。 crpDはNRPSであるmodule 5-6とTEをコードする。 module 5はunit C, module 6はunitDを取り込む。 unitAのhydroxyl基とunitDのleucic acid carboxyl基がlactoneを形成するために結合され、これはCrpDのTEによって触媒される。 取り込み実験あり。 -- [PMID: 21823639](2011) ユニークなdomain構成を成すCrpD-module2(=DoBISCUIT module 6)の機能について調査している。 CrpD-M2 A domainの基質特異性を決定するため10の基質とATP-PPi exchange assayを実施(Fig. 2)。 L-leucineより約20倍の効率で2-keto-isocaproic acidを活性化した。
- crpE (Crypto_00050, EF159954 45180-46532, +): epoxidase cytochrome P450. 3.3 modification reduction
  note: CYP450 responsible for epoxidation of cryptophycins
  PMID 17240975: Biosynthetic characterization and chemoenzymatic assembly of the cryptophycins. Potent anticancer agents from cyanobionts. (ACS Chem Biol. , 2006) PMID 17240971: Cryptophycin anticancer drugs revisited. (ACS Chem Biol. , 2006) PMID 18366166: Analysis of the cryptophycin P450 epoxidase reveals substrate tolerance and cooperativity. (J Am Chem Soc. , 2008) Curator's comment: [PMID: 17240975](2006) comment in: [PMID: 17240971](2006) cryptophycin生合成遺伝子を同定した論文。 Supplementary Table 1. CrpE: cytochrome P450 epoxidase crpEはP450 oxygenaseをコードし、いくつかのcryptophycins(1, 2, 52)で見られるepoxideの形成を担う。 --- [PMID: 18366166](2008) chemoenzymatic synthesisによって生み出された構造的に関連したcryptophycin analoguesと共に調査され、CrpEは特異的にcyclic cryptophycin analoguesのC2' and C3' の間にbeta-epoxideを設置することがわかった。kcat/Km値測定、binding analysisもしている。
- crpF (Crypto_00060, EF159954 46916-47800, +): putative oxidoreductase. 5.1 general function
  note: iron containing 2-oxoglutarate dependent oxygenase
  PMID 17240975: Biosynthetic characterization and chemoenzymatic assembly of the cryptophycins. Potent anticancer agents from cyanobionts. (ACS Chem Biol. , 2006) PMID 17240971: Cryptophycin anticancer drugs revisited. (ACS Chem Biol. , 2006) Curator's comment: [PMID: 17240975](2006) comment in: [PMID: 17240971](2006) cryptophycin生合成遺伝子を同定した論文。 Supplementary Table 1. CrpF: iron-containing 2-oxogluturate dependent oxygenase CrpFに関しての詳細記載なし。 Family/Domain FD IPR003819 Curator's comment: [IPR003819] Taurine catabolism dioxygenase TauD/TfdA (Family) function; oxidoreductase activity
- crpG (Crypto_00070, EF159954 47812-48153, +): 3-methylaspartate 1-decarboxylase. alpha-methyl-beta-alanine; 2.1 modification addition of extender units; EC 4.1.1.-
  note: decarboxylase
  PMID 17240975: Biosynthetic characterization and chemoenzymatic assembly of the cryptophycins. Potent anticancer agents from cyanobionts. (ACS Chem Biol. , 2006) PMID 17240971: Cryptophycin anticancer drugs revisited. (ACS Chem Biol. , 2006) PMID 17600793: Characterization of the beta-methylaspartate-alpha-decarboxylase (CrpG) from the cryptophycin biosynthetic pathway. (Chembiochem. , 2007) Curator's comment: [PMID: 17240975](2006) comment in: [PMID: 17240971](2006) cryptophycin生合成遺伝子を同定した論文。 Supplementary Table 1. CrpG: amino acid decarboxylase ラベリング実験などでmethyl beta-alanineがmethyl-aspartateから形成されるかどうかを検討。 crptophycin1のunitCであるmethyl-beta-alanineの2R-stereoisomerを産出するため、CrpGはR-methyl aspartateに対して高い選択性を示す。 --- [PMID:17600793](2007) abstract 上記cluster報告論文と同じ著者ら。 CrpGをクローニング、過剰発現、精製、活性確認。 (2S,3R)-3-methylaspartic acidをdecarboxylateして、3-amino-2(R)-methylpropionic acidを形成するbeta-methylaspartate-alpha-decarboxylaseである。 3-amino-2(R)-methylpropionic acidはcryptophycinsのUnit Cに取り込まれる。
- crpH (Crypto_00080, EF159954 48796-50271, +): putative halogenase. 3.4 other modification

PKS Type: PKS-NRPS hybrid
Starter Unit: trans-cinnamic acid
Chain Length: 4
Sugar Unit: none
Classification: Peptide-Polyketide Hybrid
Activity: Toxic
Composition: C35H43ClN2O8, Cryptophycin 1

References
Cryptophycin anticancer drugs revisited. Rohr J. ACS Chem Biol. 1 (2006) 747-50, PMID 17240971
Biosynthetic characterization and chemoenzymatic assembly of the cryptophycins. Potent anticancer agents from cyanobionts. Magarvey NA, Beck ZQ, Golakoti T, Ding Y, Huber U, Hemscheidt TK, Abelson D, Moore RE, Sherman DH. ACS Chem Biol. 1 (2006) 766-79, PMID 17240975
Characterization of the beta-methylaspartate-alpha-decarboxylase (CrpG) from the cryptophycin biosynthetic pathway. Beck ZQ, Burr DA, Sherman DH. Chembiochem. 8 (2007) 1373-5, PMID 17600793
Analysis of the cryptophycin P450 epoxidase reveals substrate tolerance and cooperativity. Ding Y, Seufert WH, Beck ZQ, Sherman DH. J Am Chem Soc. 130 (2008) 5492-8, PMID 18366166
Chemoenzymatic synthesis of cryptophycin anticancer agents by an ester bond-forming non-ribosomal peptide synthetase module. Ding Y, Rath CM, Bolduc KL, Hakansson K, Sherman DH. J Am Chem Soc. 133 (2011) 14492-5, PMID 21823639